RHEA:66324: iodide(out) = iodide(in)

Left side:
- iodide (outside): CHEBI:16382; formula I, charge -1; SMILES [I-]
Right side:
- iodide (inside): CHEBI:16382; formula I, charge -1; SMILES [I-]
Reaction SMILES (left to right): [I-]>>[I-]
Status: approved, transport across a membrane, chemically balanced.
Cross-references: Reactome R-HSA-429767.4; Reactome R-HSA-432034.4; Reactome R-HSA-432036.5; Reactome R-HSA-8941543.2

Enzymes curated in Swiss-Prot (96 proteins, 16 organisms):
- Bos taurus (Bovine): SLC1A4, Neutral amino acid transporter A (A2VDL4; by similarity); LRRC8C, Volume-regulated anion channel subunit LRRC8C (A5PK13; by similarity); BEST2, Bestrophin-2 (E1BF86; experimental; PMID:32251414); GPHR, Golgi pH regulator (Q5BIM9; by similarity); CLIC1, Chloride intracellular channel protein 1 (Q5E9B7; by similarity); SLC1A5, Neutral amino acid transporter B(0) (Q95JC7; by similarity); CLIC4, Chloride intracellular channel protein 4 (Q9XSA7; by similarity)
- Homo sapiens (Human): GPHRA, Golgi pH regulator A (B7ZAQ6; experimental; PMID:18794847); CLIC1, Chloride intracellular channel protein 1 (O00299; experimental; PMID:10874038, PMID:16339885); CLDN4, Claudin-4 (O14493; by similarity); SLC26A4, Pendrin (O43511; physiological direction left-to-right and right-to-left; experimental; PMID:10192399, PMID:11932316, PMID:12107249, PMID:16684826); GPHRB, Golgi pH regulator B (P0CG08; experimental; PMID:18794847); CLCN1, Chloride channel protein 1 (P35523; experimental; PMID:22641783, PMID:9122265, PMID:9565403, PMID:8112288); SLC1A4, Neutral amino acid transporter A (P43007; experimental; PMID:8910405); CLCN2, Chloride channel protein 2 (P51788; experimental; PMID:29403012); CLCNKA, Chloride channel protein ClC-Ka (P51800; experimental; PMID:11734858, PMID:12111250); CLCNKB, Chloride channel protein ClC-Kb (P51801; experimental; PMID:11734858, PMID:12111250); CLDN8, Claudin-8 (P56748; by similarity); CLDN17, Claudin-17 (P56750; experimental; PMID:22402829); AQP6, Aquaporin-6 (Q13520; by similarity); SLC1A5, Neutral amino acid transporter B(0) (Q15758; by similarity); LRRC8E, Volume-regulated anion channel subunit LRRC8E (Q6NSJ5; curator inference; PMID:24790029); LRRC8B, Volume-regulated anion channel subunit LRRC8B (Q6P9F7; curator inference; PMID:24790029); LRRC8D, Volume-regulated anion channel subunit LRRC8D (Q7L1W4; curator inference; PMID:24790029); LRRC8A, Volume-regulated anion channel subunit LRRC8A (Q8IWT6; experimental; PMID:24725410, PMID:24790029); SLC5A8, Sodium-coupled monocarboxylate transporter 1 (Q8N695; experimental; PMID:12107270, PMID:19864324); BEST2, Bestrophin-2a (Q8NFU1; by similarity); MFSD8, Major facilitator superfamily domain-containing protein 8 (Q8NHS3; physiological direction left-to-right; experimental; PMID:34910516); LRRC8C, Volume-regulated anion channel subunit LRRC8C (Q8TDW0; curator inference; PMID:24790029); SLC26A7, Anion exchange transporter (Q8TE54; physiological direction right-to-left; experimental; PMID:31372509); PANX2, Pannexin-2 (Q96RD6; experimental; PMID:36973289); PANX1, Pannexin-1 (Q96RD7; experimental; PMID:32494015); CLIC4, Chloride intracellular channel protein 4 (Q9Y696; by similarity)
- Mus musculus (Mouse): Cldn4, Claudin-4 (O35054; curator inference; PMID:20921420); Slc1a4, Neutral amino acid transporter A (O35874; by similarity); Slc1a5, Neutral amino acid transporter B(0) (P51912; by similarity); Lrrc8b, Volume-regulated anion channel subunit LRRC8B (Q5DU41; by similarity); Clcn1, Chloride channel protein 1 (Q64347; by similarity); Lrrc8e, Volume-regulated anion channel subunit LRRC8E (Q66JT1; by similarity); Panx2, Pannexin-2 (Q6IMP4; by similarity); Lrrc8a, Volume-regulated anion channel subunit LRRC8A (Q80WG5; by similarity); Best2, Bestrophin-2 (Q8BGM5; by similarity); Lrrc8d, Volume-regulated anion channel subunit LRRC8D (Q8BGR2; by similarity); Mfsd8, Major facilitator superfamily domain-containing protein 8 (Q8BH31; physiological direction left-to-right; by similarity); Gphr, Golgi pH regulator (Q8BS95; by similarity); Cldn17, Claudin-17 (Q8BXA6; by similarity); Slc5a8, Sodium-coupled monocarboxylate transporter 1 (Q8BYF6; by similarity); Aqp6, Aquaporin-6 (Q8C4A0; by similarity); Slc26a7, Anion exchange transporter (Q8R2Z3; physiological direction right-to-left; experimental; PMID:15591059, PMID:24810589, PMID:30333321, PMID:35788623); Lrrc8c, Volume-regulated anion channel subunit LRRC8C (Q8R502; by similarity); Panx1, Pannexin-1 (Q9JIP4; experimental; PMID:22311122); Clic4, Chloride intracellular channel protein 4 (Q9QYB1; by similarity); Clcn2, Chloride channel protein 2 (Q9R0A1; experimental; PMID:26666914); Slc26a4, Pendrin (Q9R155; physiological direction left-to-right and right-to-left; by similarity); Clcnkb, Chloride channel protein ClC-Kb (Q9WUB6; by similarity); Clcnka, Chloride channel protein ClC-Ka (Q9WUB7; experimental; PMID:23791703); Clic1, Chloride intracellular channel protein 1 (Q9Z1Q5; by similarity); Cldn8, Claudin-8 (Q9Z260; curator inference; PMID:20921420)
- Rattus norvegicus (Rat): Slc1a5, Neutral amino acid transporter B(0) (D3ZJ25; experimental; PMID:10698697); Clcn1, Chloride channel protein 1 (P35524; experimental; PMID:9565403); Clcn2, Chloride channel protein 2 (P35525; experimental; PMID:1311421, PMID:22405205); Clcnkb, Chloride channel protein ClC-Kb (P51802; by similarity); Panx1, Pannexin-1 (P60570; by similarity); Clcnka, Chloride channel protein ClC-Ka (Q06393; curator inference; PMID:7680033); Lrrc8e, Volume-regulated anion channel subunit LRRC8E (Q3KRC6; by similarity); Lrrc8c, Volume-regulated anion channel subunit LRRC8C (Q498T9; by similarity); Lrrc8a, Volume-regulated anion channel subunit LRRC8A (Q4V8I7; by similarity); Lrrc8d, Volume-regulated anion channel subunit LRRC8D (Q5U308; by similarity); Clic1, Chloride intracellular channel protein 1 (Q6MG61; by similarity); Slc26a4, Pendrin (Q9R154; physiological direction left-to-right and right-to-left; experimental; PMID:12107249, PMID:26791486); Aqp6, Aquaporin-6 (Q9WTY0; curator inference; PMID:12177001); Clic4, Chloride intracellular channel protein 4 (Q9Z0W7; experimental; PMID:17453412)
- Canis lupus familiaris (Dog) (Canis familiaris): CLDN4, Claudin-4 (A0A8C0N7E5; by similarity); CLCN1, Chloride channel protein 1 (Q9MZT1; by similarity)
- Cavia porcellus (Guinea pig): CLCN2, Chloride channel protein 2 (Q9WU45; by similarity)
- Cricetulus griseus (Chinese hamster) (Cricetulus barabensis griseus): GPHR, Golgi pH regulator (B2ZXD5; by similarity)
- Danio rerio (Zebrafish) (Brachydanio rerio): slc5a8, Sodium-coupled monocarboxylate transporter 1 (Q3ZMH1; by similarity)
- Gallus gallus (Chicken): GPR89, Golgi pH regulator (Q5F448; by similarity)
- Macaca fascicularis (Crab-eating macaque) (Cynomolgus monkey): SLC1A5, Neutral amino acid transporter B(0) (Q4R8W8; by similarity)
- Oryctolagus cuniculus (Rabbit): SLC1A5, Neutral amino acid transporter B(0) (O19105; by similarity); CLCN2, Chloride channel protein 2 (P51789; by similarity); CLCNKA, Chloride channel protein ClC-Ka (P51803; by similarity); CLCNKB, Chloride channel protein ClC-Kb (P51804; by similarity); SLC26A7, Anion exchange transporter (Q8HY59; physiological direction right-to-left; by similarity); CLIC1, Chloride intracellular channel protein 1 (Q95MF9; by similarity)
- Pongo abelii (Sumatran orangutan) (Pongo pygmaeus abelii): CLIC4, Chloride intracellular channel protein 4 (Q5R957; by similarity); SLC26A7, Anion exchange transporter (Q5RAL2; physiological direction right-to-left; by similarity); PANX1, Pannexin-1 (Q5REE3; by similarity)
- Salmo salar (Atlantic salmon): gpr89, Golgi pH regulator (B5X1G3; by similarity)
- Sus scrofa (Pig): CLDN17, Claudin-17 (C3VMW3; by similarity); CLIC1, Chloride intracellular channel protein 1 (Q29238; by similarity)
- Xenopus laevis (African clawed frog): gphr-L, Golgi pH regulator (Q6DDW6; by similarity); lrrc8e, Volume-regulated anion channel subunit LRRC8E (Q6NU09; by similarity); slc5a8, Sodium-coupled monocarboxylate transporter 1 (Q7SYH5; by similarity)
- Xenopus tropicalis (Western clawed frog) (Silurana tropicalis): slc5a8, Sodium-coupled monocarboxylate transporter 1 (Q5BL81; by similarity); lrrc8e, Volume-regulated anion channel subunit LRRC8E (Q68F79; by similarity)

Literature: PMID:8910405, PMID:15591059, PMID:24790029, PMID:3047312, PMID:10698697, PMID:24725410, PMID:19864324, PMID:34910516
